Organism: Homo sapiens

Steps, following the curated links (steps without a link are placed after those that make their inputs):

Reaction 1: Autocleavage of ADGRG6
ADGRG6 => ADGRG6-CTF:ADGRG6-NTF
Compartment: endoplasmic reticulum membrane
Enzyme or catalyst: ADGRG6, endopeptidase activity
ADGRG6, also known as GPR126, is a member of the adhesion class of G-protein coupled receptors (aGPCRs). aGPCRs are characterized by a 7 transmembrane-spanning domain that couples to G-protein signaling and an extracellular N-terminal extension that mediates cell-cell or cell-matrix adhesion (reviewed in Langenhan et al, 2013). Like most aGPCRs, ADGRG6 is subject to autocatalytic processing during maturation, yielding a C-terminal fragment containing the 7-TM region, and an N-terminal fragment containing the extracellular region. Cleavage occurs at the conserved GPCR proteolytic site (GPS), part of the larger GPCR autoproteolysis-inducing (GAIN) domain (Moriguchi et al, 2004; Arac et al, 2012). As with other aGPCRs, these two domains remain associated in a heterodimer at the plasma membrane where they mediate signaling and cell adhesion (Moriguchi et al 2004; Arac et al, 2012; Lin et al, 2004; reviewed in Langenhan et al, 2013; Mehta et al, 2017).
Where:
  ADGRG6-CTF:ADGRG6-NTF = complex of ADGRG6-CTF, ADGRG6-NTF
Evidence (PubMed): 27859941, 23695165, 15189448, 22333914, 15150276
Leads to: step 2

Reaction 2: ADGRG heterodimer translocates to plasma membrane
ADGRG6-CTF:ADGRG6-NTF [endoplasmic reticulum membrane] => ADGRG6-CTF:ADGRG6-NTF [plasma membrane]
Mature ADGRG6 is expressed at the plasma membrane as a non-covalently associated heterodimer of the N- and C terminal fragments (Moriguchi et al, 2004; Arac et al, 2012; reviewed in Langenhan et al, 2013; Mehta et al, 2017). In addition to cleavage at the GPS site, ADGRG6 may additionally be cleaved in the trans-Golgi network by a furin-like protease at an S2 site upstream of the GPS site. This cleavage yields a soluble N-terminal-most subfragment that may have roles in non cell autonomous signaling or contribute to regulation of ADGRG6 activation/inactivation (Moriguchi et al, 2004; reviewed in Langenhan et al, 2013).
Evidence (PubMed): 27859941, 15189448, 23695165, 22333914

Reaction 3: SOX10 dimer binds the POU3F1 promoter
HDAC2 + SMARCA4 + 2 SOX10 + POU3F1 gene => POU3F1 gene:SOX10 dimer:HDAC2:SMARCA4
Compartment: nucleoplasm
SOX10 binds as a dimer to the Schwann cell enhancer (SCE) element in the promoter of the POU3F1 gene (Jagalur et al, 2011; Schreiner et al, 2007; Ghazvini et al, 2002; Mandemakers et al, 2000). SOX10 mediates recruitment of chromatin remodeling complexes and histone deacetlyases, including HDAC2 and SMARCA4, promoting transcriptional activation of POU3F1 (Jacob et al, 2011; Weider et al, 2012).
POU3F1 protein (also known as OCT6) is required in conjunction with EGR2 to ensheath axonal neurons of the peripheral nervous system with myelin (reviewed in Svaren and Meijer, 2008). The myelination program is initiated by extracellular axonal signals such as NRG, Neuregulin1, Notch ligands and neurotrophins and is transmitted to the nucleus, ultimately controling expression of myelin-related genes, including myelin protein zero (MPZ) and myelin basic protein (MBP), among others. After synthesis, OCT6 acts in conjunction with SOX10 and EGR2, a master regulator of myelination, to drive expression of these genes (reviewed in Svaren and Meijer, 2008; Stolt and Wegner, 2016).
Where:
  POU3F1 gene:SOX10 dimer:HDAC2:SMARCA4 = complex of HDAC2, SMARCA4, 2 SOX10, POU3F1 gene
Evidence (PubMed): 10856243, 26423937, 17699610, 12198163, 21423190, 22814607, 18803322, 21653862

Reaction 4: SOX10-dependent POU3F1 gene expression
POU3F1 gene => POU3F1
Compartment: nucleoplasm
Activated by: ADGRG6-CTF:ADGRG6-NTF [plasma membrane] | POU3F1 gene:SOX10 dimer:HDAC2:SMARCA4 (active unit: SOX10, HDAC2, SMARCA4)
POU3F1, also known as OCT6, is a transcription factor involved in early embyrogenesis and neuronal developement, particularly the myelination of Schwann cells in the peripheral nervous system (Monuki et al, 1990; Jaegle et al, 1996; Ryu et al, 2007; reviewed in Zhao, 2013; Svaren and Meijer, 2008). Expression of POU3F1 in Schwann cells is transient, and peaks at the promyelination stage, and loss of POUF3F1 causese a delay in myelination (Jaegle et al, 2003; Jaegle et al, 1996).
Expression of POU3F1 is driven in part by the Schwann Cell Enhancer (SCE), which is bound by a dimer of SOX10, a key regulator of Schwann cell development (Jagalur et al, 2011). POU3F1 expression is also regulated by the adhesion GPCR ADGRG6 (also known as GPR126). Expression of POU3F1 and EGR2 is lost in grp126 mutant, which arrest at a promyelinating stage (Monk et al, 2009; Monk et al, 2011). ADGRG6 elevates cAMP levels through G alpha s G proteins, and may control POU3F1 expression through the cAMP-PKA-CREB pathway (Morgan et al, 1991; Lee et al, 1999; Mandemakers et al, 2000; Monk et al, 2009; Monk et al, 2011; Mogha et al, 2013; reviewed in Svaren and Meijer). CREB phosphorylation may also be regulated by the NRG1-ERBB2:ERBB3 pathway (reviewedi n Newbern and Birchmeier,2010).
After induction, POU3F1, POU3F2 (also known as OCT7) and SOX10 work together in a feedforward mechanism to activate expression of EGR2, which ultimately promotes expression of genes encoding myelin components, such as myelin protein zero (MPZ) and myelin basic protein (MBP) (Ghislain and Charnay, 2006; Le Blanc et al, 2006; Le Blanc et al, 2007; Marathe et al, 2013; reviewed in Stolt and Wegner, 2016; Svaren and Meijer, 2008)
Evidence (PubMed): 23747866, 17325040, 26423937, 21613327, 8662541, 10220111, 16311519, 24227709, 21653862, 23874858, 10856243, 1975954, 12782656, 16373334, 17959798, 19745155, 18803322, 1704008, 20832498

Reaction 5: SOX10, POU3F1 and POU3F2 bind EGR2 gene
POU3F1 + POU3F2 + 2 SOX10 + EGR2 gene => EGR2 gene:POU3F1:POU3F2:SOX10
Compartment: nucleoplasm
During the process of peripheral nerve myelination, EGR2 expression is controlled by a feedforward transcriptional program initiated by SOX10 and maintained by POU3F2, PU3F1 and EGR2 itself (reviewed in Svaren and Meijer, 2008). Expression of EGR2 during the myelination process is controlled by a myelinating Schwann cell enhancer (MSE) 35 kb downstream of the gene (Ghislain et al, 2002). The MSE is bound by SOX10, POU3F1 and POU3F2 (Ghislain and Charnay, 2006; Reiprich et al, 2010). SOX10 in turn recruits SMARCA4, HDAC1 and HDAC2 to play overlapping but non-redundant roles in activating EGR2 expression (Jacob et al, 2011; Chen et al, 2011; Weider et al, 2012).
Where:
  EGR2 gene:POU3F1:POU3F2:SOX10 = complex of POU3F1, POU3F2, 2 SOX10, EGR2 gene
Evidence (PubMed): 19922439, 21423191, 21423190, 22814607, 18803322, 16311519
Leads to: step 6

Reaction 6: EGR2 gene expression
EGR2 gene => EGR2
Compartment: nucleoplasm
Activated by: EGR2 gene:POU3F1:POU3F2:SOX10 (active unit: POU3F1, POU3F2, SOX10)
EGR2 (also known as KROX20) is a member of the Early Growth Response (EGR) gene family encoding sequence-specific Cys2-His2 DNA binding transcription factors. The EGR family are immediate early genes (IEGs) whose expression is rapidly upregulated in response to a number of external stimuli to control activation of genes involved in stress response and differentiation (reviewed in Pagel and Deindl, 2001; Bahrami and Drabløs, 2016). Roles for EGR proteins are well established in the nervous system, with EGR target genes contributing to synaptic plasticity, long-term potentiation, peripheral nerve myelination and NGF-induced neurite outgrowth (reviewed in Perez-Cadahia et al, 2011; Herdegen and Leah, 1998; O'Donovan et al, 1999)
In addition to its other roles, EGR2 is a critical regulator of myelination by Schwann cells in the peripheral nervous system (reviewed in Svaren and Meijer, 2008). Consistent with this, Schwann cells are blocked at the promyelinating stage in EGR2 knockouts in mice (Topilko et al, 1994). Expression of EGR2 during the myelination process is controlled by a myelinating Schwann cell enhancer (MSE) 35 kb downstream of the gene (Ghislain et al, 2002). The MSE is bound by SOX10, POU3F1 and POU3F2 (Ghislain and Charnay, 2006; Reiprich et al, 2010). SOX10 in turn recruits SMARCA4, HDAC1 and HDAC2 to play overlapping but non-redundant roles in activating EGR2 expression (Jacob et al, 2011; Chen et al, 2011; Weider et al, 2012).
Evidence (PubMed): 9858769, 10203854, 22053691, 7935840, 16311519, 21326363, 11782409, 19922439, 21423191, 21423190, 22814607, 18803322, 27220739

Reaction 7: EGR2 and SOX10 bind the PRX gene
EGR2 + 2 SOX10 + PRX gene => PRX gene:EGR2:SOX10
Compartment: nucleoplasm
Periaxin (PRX) is a scaffolding protein that is part of a dystrophin:dystroglycan complex required for maintenance of the myelin sheath in Schwann cells. PRX homodimers interact with DRP2 to form a complex with dystroglycan at the basal lamina, anchoring the complex in the plasma membrane (Sherman et al, 2001; Han and Kursala, 2014). Mutations in PRX are associated with severe demyelinating peripheral neuropathies (Boerkoel et al, 2001; Guilbot et al, 2001).
Expression of PRX initiates earlier than EGR2 during peripheral nerve cell myelination, indicating an EGR2-independent mechanism early during myelination (Parkinson et al, 2003). Candidate regulators of this early expression include SOX10 and EGR1, which is expressed in embryonic Schwann cells and with EGR2 at postnatal day 1 (Topilko et al, 1997). Sustained, upregulated expression of PRX during myelination depends on the binding of EGR2 and SOX10 to a binding site within the first intron, 4.5 kb from the transcription start site (Jones et al, 2007; Srinivasan et al, 2012). Consistent with this, expression of PRX is decreased in EGR2 null mice (Nagarajan et al, 2001; Boerkoel et al, 2001).
Where:
  PRX gene:EGR2:SOX10 = complex of EGR2, 2 SOX10, PRX gene
Evidence (PubMed): 22492709, 12799134, 11133365, 11430802, 7935840, 11157804, 11394999, 18634568, 24675079
Leads to: step 8

Reaction 8: PRX gene expression
PRX gene [nucleoplasm] => PRX [plasma membrane]
Activated by: PRX gene:EGR2:SOX10 [nucleoplasm] (active unit: EGR2, SOX10)
Periaxin (PRX) is a scaffolding protein that is part of a dystrophin:dystroglycan complex required for maintenance of the myelin sheath in Schwann cells. PRX homodimers interact with DRP2 to form a complex with dystroglycan at the basal lamina, anchoring the complex in the plasma membrane (Sherman et al, 2001; Han and Kursala, 2014). Mutations in PRX are associated with severe demyelinating peripheral neuropathies (Boerkoel et al, 2001; Guilbot et al, 2001).
Expression of PRX initiates earlier than EGR2 during peripheral nerve cell myelination, indicating an EGR2-independent mechanism early during myelination (Parkinson et al, 2003). Candidate regulators of this early expression include SOX10 and EGR1, which is expressed in embryonic Schwann cells and with EGR2 at postnatal day 1 (Topilko et al, 1997). Sustained, upregulated expression of PRX during myelination depends on the binding of EGR2 and SOX10 to a binding site within the first intron, 4.5 kb from the transcription start site (Jones et al, 2007; Srinivasan et al, 2012). Consistent with this, expression of PRX is decreased in EGR2 null mice (Nagarajan et al, 2001; Boerkoel et al, 2001).
Evidence (PubMed): 22492709, 12799134, 11133365, 11430802, 11157804, 11394999, 9418958, 18634568, 24675079
Leads to: step 9

Reaction 9: L-PRX dimer binds DRP2
DRP2 [cytosol] + 2 L-PRX [plasma membrane] => L-PRX dimer:DRP2 [plasma membrane]
L-Periaxin (L-PRX) is a membrane protein that is expressed in Schwann cells of the peripheral nervous system where it acts as a key component of the dystrophin glycoprotein complex (DGC). PRX is required for the proper localization of a dystrophin-related protein DRP2 to sites of apposition between the Schwann cell plasma membrane and the abaxonal surface of the myelin sheath (Sherman et al, 2001; Sherman et al, 2012; Court et al, 2004; Court et al, 2009; reviewed in Masaki and Matsumura, 2010). The spectrin repeats of DRP2 and the basic subdomains of L-PRZ mediate direct interaction between the two proteins. S-PRZ, an alternate isofom that lacks the basic subdomains of L-PRZ, does not interact with DRP2 (Sherman et al, 2001). The complex of L-PRX and DRP2 also interact with other dystrophin-related proteins such as utrophin, as well as dystroglycan and components of the basal lumina, such as laminin-211 (Yamada et al, 1994; Yamada et al, 1996; Sherman et al, 2001).
PRZ and DRP2 have partially overlapping but distinct roles in myelin sheath formation. Both are required for the formation of appositions between the plasma membrane and the myelin sheath and for the formation of Cajal bodies. PRX also contributes to normal Schwann cell elongation and regulation of internode space along the axon, which is required for nerve conduction, while DRP2 is dispensable for these activities (Court et al, 2009; Sherman et al, 2012;)
Where:
  L-PRX dimer:DRP2 = complex of L-PRX dimer, DRP2
  L-PRX dimer = complex of 2 L-PRX
Evidence (PubMed): 22764250, 8627307, 11430802, 15356632, 20625412, 19321787, 7925941
Leads to: step 10

Reaction 10: L-PRX:DRP2 binds dystroglycan and laminin-211
Merosin [extracellular region] + Dystroglycan [plasma membrane] + L-PRX dimer:DRP2 [plasma membrane] => L-PRX dimer:DRP2:Dystroglycan:Laminin-211 [plasma membrane]
The DRP2:L-PRX complex interacts with dystroglycan in the plasma membrane as part of the dystrophin glycoprotein complex (DGC) (Sherman et al, 2001; Court et al 2009; Sherman et al, 2012). DGC complexes have structural and signaling roles and provide a connection between the abaxonal Schwann cell plasma membrane and the adjacent basal lamina through interaction with laminin complexes, including laminin-211 (Ervasti et al, 1993; Yamada et al, 1994; Yamada et al, 1996; Imamura et al, 2000; reviewed in Wrabetz and Feltri, 2001; Masaki and Matsumura, 2010).
Where:
  Merosin = complex of LAMC1, LAMB1, LAMA2
  Dystroglycan = complex of DAG1(30-653), DAG1(654-895)
  L-PRX dimer:DRP2:Dystroglycan:Laminin-211 = complex of Merosin, L-PRX dimer, Dystroglycan, DRP2
Evidence (PubMed): 8349731, 22764250, 8627307, 11430802, 11430795, 20625412, 19321787, 11115854, 7925941
Leads to: step 11

Reaction 11: L-PRX:DRP:DGC:laminin-211 interacts with UTRN
UTRN [cytosol] + L-PRX dimer:DRP2:Dystroglycan:Laminin-211 [plasma membrane] => L-PRX:DRP2:dystroglycan:laminin-211:UTRN [plasma membrane]
Based on studies in mouse cells, L-PRX co-immunoprecipitates in a complex that includes DRP2, alpha- and beta-dystroglycan and dystrophin family utrophin (UTRN) (Sherman et al, 2001; reviewed in Wrabetz and Feltri, 2001; Masaki and Matsumura, 2010). Because UTRN does not interact directly with L-PRX, it is possible they are recruited indirectly through as part of alternate DGC complexes with varied dystrophin family members. This model remains to be validated, however (Sherman et al, 2001).
Where:
  L-PRX:DRP2:dystroglycan:laminin-211:UTRN = complex of UTRN, L-PRX:DRP2:dystroglycan:laminin-211
  L-PRX:DRP2:dystroglycan:laminin-211 = complex of Merosin, Dystroglycan, L-PRX dimer:DRP2
Evidence (PubMed): 11430802, 11430795, 20625412

Reaction 12: SOX10, EGR2 and NAB proteins bind the GJB1 promoter
GJB1 gene + EGR2 + 2 SOX10 + NAB1,2 => GJB11 gene:SOX10:EGR2:NAB1,2
Compartment: nucleoplasm
GJB1 expression is regulated by two alternate promoters in a tissue specific manner. In Schwann cells, expression is driven by the P2 promoter and depends on binding by SOX10, EGR2 and NAB1 or NAB2 (Neuhaus et al, 1996; Bondurand et al, 2001; Le et al, 2005; Lopez-Arido et al, 2015).
Where:
  NAB1,2 = any of NAB1, NAB2
  GJB11 gene:SOX10:EGR2:NAB1,2 = complex of GJB1 gene, EGR2, 2 SOX10, NAB1,2
Evidence (PubMed): 25974668, 11734543, 8842374, 16136673
Leads to: step 13

Reaction 13: GJB1 gene expression
GJB1 gene [nucleoplasm] => GJB1 mRNA [cytosol]
Activated by: GJB11 gene:SOX10:EGR2:NAB1,2 [nucleoplasm] (active unit: EGR2, NAB1, NAB2, SOX10)
GJB1 (gap junction beta-1) is a component of the gap junction, which allows passage of ions and small molecules between adjacent cells (reviewed in Herve and Derangeon, 2013; Bortolozzi, 2018). GJB1, also known as Connexin32 (Cx32) is required in Schwann cells during the myelination process as well as for the maintenance of long term integrity. Mutations in GJB1 are associated with the predominant form of Charcot-Marie-Tooth disease (CMT) which results in progressive distal muscle weakness and peripheral neuropathy (Ionasescu et al, 1996; reviewed in Bortolozzi, 2018).
Two promoters, P1 and P2, drive expression of GBJ1. Expression in Schwann cells is regulated by the P2 promoter, which is bound by SOX10 and EGR2 along with its transcriptional co-regulators NAB1 and NAB2 to synergistically activate gene transcription (Neuhaus et al, 1996; Bondurand et al, 2001; Le et al, 2005; Lopez-Anido et al, 2015).
Evidence (PubMed): 25974668, 8757034, 11734543, 8842374, 30042657, 22940728, 16136673
Leads on, in another pathway, to: Synthesis of GJB1 (Cx32)

Reaction 14: EGR2 and SREBF2 dimer bind CYP51A1 gene
EGR2 + SREBF2 dimer + CYP51A1 gene => CYP51A1 gene:EGR2:SREBF2 dimer
Compartment: nucleoplasm
CYP51A1 encodes lanosterol 14 alpha-demethylase, a protein involved in steroid biosynthetic pathways (Stromstedt et al, 1996; Strushkevich et al, 2010). Consistent with its expression during Schwann cell myelination, expression is synergistically activated by EGR2 and SREBF2 acting through cognate sites in the promoter (Nagarajan et al, 2001; Halder et al, 2002; LeBlanc et al, 2005; Jang et al, 2010).
Where:
  SREBF2 dimer = complex of 2 SREBF2(1-484)
  CYP51A1 gene:EGR2:SREBF2 dimer = complex of EGR2, SREBF2 dimer, CYP51A1 gene
Evidence (PubMed): 15836632, 8619637, 20149798, 11394999, 21044070
Leads to: step 15

Reaction 15: CYP51A1 gene expression
CYP51A1 gene [nucleoplasm] => CYP51A1 [endoplasmic reticulum membrane]
Activated by: CYP51A1 gene:EGR2:SREBF2 dimer [nucleoplasm] (active unit: EGR2, SREBF2(1-484))
CYP51A1 encodes lanosterol 14 alpha-demethylase, an enzyme involved in steroid biosynthesis (Stroemstedt et al, 1996; Strushkevich et al, 2010). CYP51A1 is upregulated during Schwann cell myelination in an EGR2- and SREBF2-dependent manner, and sites for these factors have been identified in the upstream promoter region (Nagarajan et al, 2001; Halder et al, 2002; LeBlanc et al, 2005; Jang et al, 2010).
Evidence (PubMed): 15836632, 8619637, 12145339, 20149798, 11394999, 21044070

Reaction 16: EGR2 and SREBF2(1-484) dimer bind HMGCR gene
HMGCR gene + EGR2 + SREBF2 dimer => HMGCR gene:EGR2:SREBF2 dimer
Compartment: nucleoplasm
HMG coenzyme A reductase catalyzes a rate-limiting step in cholesterol biosynthesis and is expressed in a SREBF2- and EGR2-dependent manner during Schwann cell myelination. Cognate binding sites for both SREBF2 and EGR2 have been identified in the promoter of HMGCR, and the transcription factors act synergistically to promote transcription (Pai et al, 1998; Nagarajan et al, 2001; Verheijen et al, 2003; LeBlanc et al, 2005; Jang et al, 2010).
Where:
  HMGCR gene:EGR2:SREBF2 dimer = complex of EGR2, HMGCR gene, SREBF2 dimer
Evidence (PubMed): 15836632, 9748295, 14522948, 11394999, 21044070
Leads to: step 17

Reaction 17: HMGCR gene expression
HMGCR gene [nucleoplasm] => HMGCR [endoplasmic reticulum membrane]
Activated by: HMGCR gene:EGR2:SREBF2 dimer [nucleoplasm] (active unit: EGR2, SREBF2(1-484))
Cholesterol is highly enriched in the Schwann cell membrane and it plays an essential role in the maturation of MPZ, a key protein component of the compact myelin sheath (Saher and Simons, 2010). The cholesterol of the myelin sheath is synthesized within the Schwann cells, rather than being absorbed from the blood (Jurevics and Morell, 1994; Jurevics et al, 1998). Consistent with this, a number of genes involved in the cholesterol biosynthesis pathway are upregulated during the myelination program, including HMG synthase and HMG coenzyme-A reductase (HMGCR) (Nagarjan et al, 2001; Verheijen et al, 2003; Le Blanc et al, 2005; Jang et al, 2010; Kim et al, 2016; reviewed in Camargo et al, 2009).
Myelin-specific expression of HMGCR depends on binding of sterol response binding factor 2 (SREBF2) to its cognate SRE site in the HMGCR promoter (Vallett et al, 1996; Pai et al, 1998; LeBlanc et al, 2005). SREBF2-dependent expression of HMGCR is increased with co-expression of EGR2, suggesting that the transcription factors synergistically activate expression (LeBlanc et al, 2005).
Evidence (PubMed): 19143832, 9482253, 15836632, 8647822, 14522948, 29748249, 9748295, 11394999, 21044070, 20213556, 8138712

Reaction 18: EGR2 and SOX10 bind the MAG gene
EGR2 + 2 SOX10 + MAG gene => MAG gene:EGR2:SOX10
Compartment: nucleoplasm
EGR2 and SOX10 bind to elements in the MAG gene to promote expression during myelination in the peripheral and central nervous system (Jones et al, 2007; Jang et al, 2006; LeBlanc et al, 2007).
Where:
  MAG gene:EGR2:SOX10 = complex of EGR2, 2 SOX10, MAG gene
Evidence (PubMed): 17325040, 16923174, 18634568
Leads to: step 19

Reaction 19: MAG gene expression
MAG gene [nucleoplasm] => MAG [plasma membrane]
Activated by: MAG gene:EGR2:SOX10 [nucleoplasm] (active unit: EGR2, SOX10) | GPR98 (ADGRV1) [plasma membrane]
Myelin associated glycoprotein (MAG) is a low abundant component of the myelin sheath and is synthesized by oligodendrocytes and Schwann cells in the central and peripheral nervous system, respectively. MAG is also an adhesion molecule that binds to gangliosides and glycoproteins such as RTN4R and RTN4RL2 to mediate interaction between myelinating cells and neurons, and additionally functions after injury in the CNS to inhibit axon regeneration through the RHO A signaling pathway (reviewed in Schnarr and Lopez, 2009; Mehta et al, 2017; McKerracher and Rosen, 2015).
MAG expression is regulated in part by the binding of EGR2 and SOX10 to elements in the second intron of the gene (LeBlanc et al, 2007; Jang et al, 2006; Jones et al, 2007). Consistent with this, MAG expression is abrogated in EGR2-depleted mice and stimulated by ectopic EGR2 expression (Le et al, 2005; Nagarajan et al, 2001). At the protein level, MAG stability is postively regulated by the adhesion GPCR protein GPR98 (also known as VLGR1). GPR98 signals through G proteins, PKA and PKA to limit MAG ubiquitination and subsequent degradation, although the mechanism remains to be elucidated (Shin et al, 2013; reviewed in Mehta and Piao, 2017).
Evidence (PubMed): 27859941, 24191038, 17325040, 26441514, 15695336, 11394999, 16923174, 18634568, 19156870

Reaction 20: EGR2, SOX10 and SMARCA4 bind the MPZ gene
MPZ gene + EGR2 + SMARCA4 + 2 SOX10 => MPZ gene:EGR2:SOX10:SMARCA4
Compartment: nucleoplasm
MPZ is a key component of the myelin sheath that surrounds axons of the peripheral nervous system. Expression of MPZ is dependent on binding of transcriptional regulators EGR2 and SOX10 to response elements in intron 1, where they recruit SMARCA4 to the gene (Le Blanc et al, 2006; Le Blanc et al, 2007; Marathe et al, 2013). SOX10 additionally binds to elements in the promoter of MPZ (Peirano et al, 2000).
Where:
  MPZ gene:EGR2:SOX10:SMARCA4 = complex of MPZ gene, EGR2, SMARCA4, 2 SOX10
Evidence (PubMed): 23874858, 17325040, 10757804, 16373334
Leads to: step 21

Reaction 21: MPZ gene expression
MPZ gene [nucleoplasm] => MPZ [plasma membrane]
Activated by: MPZ gene:EGR2:SOX10:SMARCA4 [nucleoplasm] (active unit: EGR2, SMARCA4, SOX10)
MPZ is the most abundant component of the myelin sheath that surrounds axons of the peripheral nervous system. Expression of MPZ is dependent on axonal signals that stimulate the binding of transcriptional regulators EGR2 and SOX10 to response elements in intron 1, where they recruit SMARCA4 to the gene (Le Blanc et al, 2006; Le Blanc et al, 2007; Jones et al, 2007; Marathe et al, 2013). SOX10 additionally binds to elements in the promoter of MPZ, where it regulates both basal and upregulated MPZ expression (Peirano et al, 2000).
Evidence (PubMed): 23874858, 17325040, 10757804, 16373334, 18634568

Reaction 22: EGR2 and SOX10 bind the MBP gene
EGR2 + MBP gene (MAG) + 2 SOX10 => MBP gene:EGR2:SOX10
Compartment: nucleoplasm
Myelin basic protein (MBP) is a key component in the myelin sheath that coats axons of the peripheral nervous system. MBP expression is regulated by EGR2 binding to sites in an enhancer that lies ~9kb upstream of the transcriptional start site, as well as to a binding site in the first intron (Forgahni et al, 2001; Denarier et al, 2005; Jang et al, 2006; Jones et al, 2007). Based on conservation of binding sites, SOX10 is predicted to also contribute to MBP expression during myelination (Jones et al, 2007), and this is substantiated by ChIP seq analysis and Sox10 knockdown studies in mouse (Arido-Lopez et al, 2015).
Where:
  MBP gene:EGR2:SOX10 = complex of EGR2, MBP gene (MAG), 2 SOX10
Evidence (PubMed): 11356866, 16319321, 25974668, 16923174, 18634568
Leads to: step 23

Reaction 23: MBP gene expression
MBP gene (MAG) [nucleoplasm] => MBP [cytosol]
Activated by: MBP gene:EGR2:SOX10 [nucleoplasm] (active unit: EGR2, SOX10)
Myelin basic protein (MBP) is a key component of the myelin sheath synthesized by Schwan cells in the peripheral nervous system (Garbay et al, 2000). MBP expression is regulated by EGR2, which binds to both to an upstream enhancer and to sites within the first intron of the MBP gene (Forgahni et al, 2001; Denarier et al, 2005; Jang et al, 2006). Consistent with this, MBP expression is decreased in EGR2 knockout mice (Topilko et al, 1994, Le et al, 2005). Sequence analysis suggests that, as is the case for MPZ, SOX10 may act in conjunction with EGR2 to regulate MBP expression (Jones et al, 2006).
Evidence (PubMed): 11356866, 16319321, 7935840, 15695336, 16923174, 18634568, 10727776

Reaction 24: EGR2, SOX10 and TEAD1 bind enhancers in the PMP22 gene
EGR2 + 2 SOX10 + TEAD1:WWTR1,YAP1 + PMP22 Gene => PMP22 gene:EGR2:SOX10:TEAD1:WWTR1,YAP1
Compartment: nucleoplasm
PMP22 gene expression is regulated during peripheral nerve myelination by the binding of EGR2 and SOX10 to upstream and intronic enhancer elements (Nagarajan et al, 2001; Maier et al, 2002; Maier et al, 2003; Jones et al, 2011; Srinivasan et al, 2012). Hippo signaling also influences PMP22 expression during peripheral never myelination by modulating the binding of the TEAD1, WWTR1 (also known as TAZ) and YAP1 to cognate sites in the PMP22 gene (Lopez-Anido et al, 2016; reviewed in Castelnovo et al, 2017).
Where:
  TEAD1:WWTR1,YAP1 = any of TEAD1:WWTR1, TEAD1:YAP1
  TEAD1:WWTR1 = complex of TEAD1, WWTR1
  TEAD1:YAP1 = complex of YAP1, TEAD1
  PMP22 gene:EGR2:SOX10:TEAD1:WWTR1,YAP1 = complex of EGR2, 2 SOX10, TEAD1:WWTR1,YAP1, PMP22 Gene
Evidence (PubMed): 21411665, 22492709, 27288457, 14664827, 11394999, 12056842, 28852375
Leads to: step 25

Reaction 25: PMP22 gene expression
PMP22 Gene [nucleoplasm] => PMP22 [plasma membrane]
Activated by: PMP22 gene:EGR2:SOX10:TEAD1:WWTR1,YAP1 [nucleoplasm] (active unit: EGR2 gene, SOX10, TEAD1, WWTR1, YAP1)
The PMP22 gene encodes a peripheral myelin protein that is a component of the myelin sheath surrounding axons in the peripheral nervous system (reviewed in Garbay et al, 2000; Svaren and Meijer, 2008). Point mutations and duplications in the PMP22 gene cause the most prevalent form of the demyelinating peripheral neuropathy, Charcot-Marie-Tooth disease, while deletions lead to Hereditary Neuropathy with liability to Pressure Palsies (HNPP) (reviewed in van Passsen et al, 2014).
PMP22 expression is controlled by a number of upstream and intronic enhancer elements that are bound by EGR2 and SOX10, master regulators of peripheral nerve myelination (Nagarajan et al, 2001; Maier et al, 2002; Maier et al, 2003; Jones et al, 2011; Jones et al, 2012; Srinivasan et al, 2012). In addition, PMP22 enhancers contain binding sites for the Hippo pathway transcription factor TEAD1, and TEAD1 and co-activators WWTR1 (also known as TAZ) and YAP1 are required for PMP22 expression (Lopez-Anido et al, 2016).
Evidence (PubMed): 21411665, 22492709, 22180461, 27288457, 14664827, 11394999, 24646194, 12056842, 10727776

Reaction 26: EGR2 and SREBF2 dimer bind SCD5 gene
EGR2 + SCD5 gene + SREBF2 dimer => SCD5 gene:EGR2:SREBF2 dimer
Compartment: nucleoplasm
SCD5 expression is upregulated during Schwann cell myelination in an EGR2- and SREBF2 dependent manner (LeBlanc et all, 2005; Jang et al, 2010). SCD5 encodes a stearyl-CoA desaturase involved in long chain fatty acid biosynthesis (Wang et al, 2005; Zhang et al, 2005).
Where:
  SCD5 gene:EGR2:SREBF2 dimer = complex of EGR2, SCD5 gene, SREBF2 dimer
Evidence (PubMed): 15836632, 15907797, 21044070, 15610069
Leads to: step 27

Reaction 27: SCD5 gene expression
SCD5 gene [nucleoplasm] => SCD5 [endoplasmic reticulum membrane]
Activated by: SCD5 gene:EGR2:SREBF2 dimer [nucleoplasm] (active unit: EGR2, SREBF2 dimer)
Stearoyl-CoA desaturase 5 (SCD5, also known as acyl-CoA desaturase 4 or SCD2) is a ER-membrane protein involved in the desturation of fatty acyl-CoA substrates (Wang et al, 2005; Zhang et al, 2005). SCD5 gene expression is upregulated in an SREBF2- and EGR2-dependent manner during Schwann cell myelination (Tabor et al, 1998; Tabor et al, 1999; Horton et al, 2003; LeBlanc et al, 2004; Jang et al, 2010).
Evidence (PubMed): 14512514, 15836632, 15907797, 9705348, 10400691, 21044070, 15610069

Members (29): ADGRG6, ADGRV1, CYP51A1, DAG1, DRP2, EGR2, GJB1, HDAC2, HMGCR, LAMA2, LAMB1, LAMC1, MAG, MBP, MPZ, NAB1, NAB2, PMP22, POU3F1, POU3F2, PRX, SCD5, SMARCA4, SOX10, SREBF2, TEAD1, UTRN, WWTR1, YAP1

Name of the pathway: EGR2 and SOX10-mediated initiation of Schwann cell myelination
Reactome R-HSA-9619665

Parent pathway: Nervous system development

Schwann cells are glial cells of the peripheral nervous system that ensheath the peripheral nerves within a compacted lipid-rich myelin structure that is required for optimal transduction of nerve signals in motor and sensory nerves. Schwann cells develop from the neural crest in a differentiation process driven by factors derived from the Schwann cell itself, from the adjacent neuron or from the extracellular matrix (reviewed in Jessen and Mirsky, 2005). Upon peripheral nerve injury, mature Schwann cells can form repair cells that allow peripheral nerve regeneration through myelin phagocytosis and remyelination of the peripheral nerve. This process in some ways recapitulates the maturation of immature Schwann cells during development (reviewed in Jessen and Mirsky, 2016). Mature, fully myelinated Schwann cells exhibit longitudinal and radial polarization. The axon-distal abaxonal membrane interacts with elements of the basal lamina through integrins and lamins and in this way resembles the basolateral domain of polarized epithelial cells. In contrast, the axon-proximal adaxonal membrane resembles the apical domain of an epithelial cell, and is enriched with adhesion molecules and receptors that mediate interaction with ligands from the axon (reviewed in Salzer, 2015).
Schwann cells express a number of Schwann-cell specific proteins, including components of the myelin sheath such as myelin basic protein (MBP) and myelin protein zero (MPZ). In addition, Schwann cells have high lipid content relative to other membranes, and are enriched in galactosphingolipids, cholesterol and saturated long chain fatty acids (reviewed in Garbay et al, 2000). This protein and lipid profile is driven by a Schwann cell myelination transcriptional program controlled by master regulators SOX10, POU3F1 and EGR2, among others (reviewed in Svaren and Meijer, 2008; Stolt and Wegner, 2016).
Evidence (PubMed): 26423937, 16136171, 26054742, 18803322, 26864683, 10727776